A drug group

Class
- Other

The drug group described above: Prostanoid derivative
KEGG drug group DG02573

Members
- Prostaglandin derivative
- DG01611  Prostaglandin E1 derivative
- D00419  Misoprostol (JAN/USP/INN)  <JP/US>
- DG00239  Alprostadil
- D00180  Alprostadil (JP18/USP/INN)  <JP/US>
- D02705  Alprostadil alfadex (JP18)  <JP>
- D02073  Gemeprost (JAN/USAN/INN)  <JP>
- DG01271  Limaprost
- D02722  Limaprost (INN)
- D02860  Limaprost alfadex (JP18)  <JP>
- D01869  Ornoprostil (JAN/INN)
- D02723  Ecraprost (USAN/INN)
- D03187  Butaprost (USAN/INN)
- D05732  Rioprostil (USAN/INN)
- DG01959  Prostaglandin E2 derivative
- D01891  Enprostil (JAN/USAN/INN)
- DG00448  Dinoprostone
- D00079  Dinoprostone (JAN/USP/INN)  <JP/US>
- D03269  Dinoprostone betadex (JAN)
- D02725  Sulprostone (USAN/INN)
- DG01810  Prostacycline derivative
- DG00157  Epoprostenol
- D00106  Epoprostenol (USAN/INN)
- D01337  Epoprostenol sodium (JAN/USAN)  <JP/US>
- DG00158  Iloprost
- D02721  Iloprost (USAN/INN)  <JP/US>
- D08065  Iloprost tromethamine
- DG00160  Beraprost
- D02720  Beraprost (USAN)
- D01551  Beraprost sodium (JP18/USAN)  <JP>
- DG00161  Treprostinil
- D06213  Treprostinil (JAN/USAN/INN)  <JP/US>
- D08628  Treprostinil monosodium salt
- D10430  Treprostinil diolamine (USAN)  <US>
- D12005  Treprostinil palmitil (USAN/INN)
- D01188  Pimilprost (JAN/INN)
- D02048  Clinprost (JAN/INN)
- D03522  Ciprostene calcium (USAN)
- DG01960  Prostaglandin F derivative
- DG00447  Dinoprost
- D00081  Dinoprost (JP18/USAN/INN)  <JP>
- D01352  Dinoprost tromethamine (JAN/USP)
- DG00449  Carboprost
- D02343  Carboprost (USAN/INN)
- D00682  Carboprost tromethamine (USP)  <US>
- D03399  Carboprost methyl (USAN)
- D00356  Latanoprost (JAN/USP/INN)  <JP/US>
- DG01139  Unoprostone
- D08661  Unoprostone (INN)
- D01452  Isopropyl unoprostone (JAN)  <JP>
- D01964  Travoprost (JAN/USP/INN)  <JP/US>
- D06274  Tafluprost (JAN/USAN/INN)  <JP/US>
- D10441  Latanoprostene bunod (USAN/INN)  <US>
- D02719  Rosaprostol (INN)
- D08591  Tiaprost (INN)
- D02724  Bimatoprost (JAN/USAN/INN)  <JP/US>
